Metyrapone
Gallus gallus, Comparative Toxicogenomics Database, MeSH D008797

Effects on cell and tissue processes:
- ferric nitrilotriacetate promotes the reaction [[Metyrapone results in increased porphyrin-containing compound biosynthetic process] which results in increased abundance of Uroporphyrins], in Embryo, Nonmammalian, Hepatocytes, Cells, Cultured (PMID 6525176)
- Metyrapone results in increased porphyrin-containing compound biosynthetic process, in Embryo, Nonmammalian, Hepatocytes, Cells, Cultured (PMID 6525176)
- [Metyrapone results in increased porphyrin-containing compound biosynthetic process] which results in increased abundance of Uroporphyrins, in Embryo, Nonmammalian, Hepatocytes, Cells, Cultured (PMID 6525176)
